Relations of Homo sapiens SCHIP1 in Comparative Toxicogenomics Database, through Pathway Commons
Gene-to-gene relations here were derived automatically, often by joining two papers through a shared chemical. They need not mean that one gene acts on the other.

SCHIP1 has its expression controlled by NOG [PMID 27188386]; PPARA [PMID 19710929].
SCHIP1 has its state changed by CXCL8 [PMID 25435355, 28238931]; HSPA1A [PMID 25435355, 31730894].
SCHIP1 is affected by Aflatoxin B2 alpha [PMID 30157460]; Arsenic [PMID 25304211, 32525701]; CGP 52608 [PMID 28238834]; Silver [PMID 28959546]; Zinc deficiency [PMID 18593933]; afimoxifene [PMID 21233418]; all-trans-retinoic acid [PMID 23724009]; atrazine [PMID 22378314, 31315571]; benzo[a]pyrene [PMID 20106945, 22228805, 25435355, 27901495]; benzo[a]pyrene diol epoxide I [PMID 19150397]; benzo[e]pyrene [PMID 30157460]; bisphenol A [PMID 25047013, 25181051, 29275510]; bortezomib [PMID 20977926]; cisplatin [PMID 27392435]; copper(II) sulfate [PMID 19549813]; cyclosporin A [PMID 20106945, 27989131]; dorsomorphin [PMID 27188386]; doxorubicin [PMID 29803840]; entinostat [PMID 27188386]; estrogen [PMID 21233418]; genistein [PMID 20884965]; mesotrione [PMID 34516295]; methapyrilene [PMID 30157460]; paracetamol [PMID 21420995]; pirinixic acid [PMID 19710929].
SCHIP1 is affected by sodium arsenite [PMID 34032870]; temozolomide [PMID 31758290]; trichostatin A [PMID 27188386]; valproic acid [PMID 17963808, 25979313, 29154799].
SCHIP1 is in a complex with RORA.